MNXR180741: 1-hexadecanoyl-sn-glycerol 3-phosphate O-acyltransferase ((9Z)-C18:1) (CoA substrate)

Reaction: (9Z)-octadecenoyl-CoA + 1-hexadecanoyl-sn-glycerol 3-phosphate = CoA + 1-Hexadecanoyl-2-(9Z-octadecenoyl)-sn-glycero-3-phosphate
Not balanced or not checked.
Compounds:
- (9Z)-octadecenoyl-CoA (MNXM1364155; chebi:57387), C39H64N7O17P3S, charge -4, SMILES CCCCCCCC/C=C\CCCCCCCC(=O)SCCNC(=O)CCNC(=O)[C@H](O)C(C)(C)COP(=O)([O-])OP(=O)([O-])OC[C@H]1O[C@@H](N2C=NC3=C2N=CN=C3N)[C@H](O)[C@@H]1OP(=O)([O-])[O-]
- 1-hexadecanoyl-sn-glycerol 3-phosphate (MNXM732966; seedM:cpd15327)
- CoA (MNXM727276; chebi:57287), C21H32N7O16P3S, charge -4, SMILES CC(C)(COP(=O)([O-])OP(=O)([O-])OC[C@H]1O[C@@H](N2C=NC3=C2N=CN=C3N)[C@H](O)[C@@H]1OP(=O)([O-])[O-])[C@@H](O)C(=O)NCCC(=O)NCCS
- 1-Hexadecanoyl-2-(9Z-octadecenoyl)-sn-glycero-3-phosphate (MNXM739326; keggC:C13889), C37H71O8P, charge 0, SMILES CCCCCCCC/C=C\CCCCCCCC(=O)OC(COC(=O)CCCCCCCCCCCCCCC)COP(=O)(O)O

The same reaction in each source database:
- ModelSEED rxn34857 (1-hexadecanoyl-sn-glycerol 3-phosphate O-acyltransferase ((9Z)-C18:1) (CoA substrate); R_AGPATCOA1601819Z): Oleoyl-CoA + 1-hexadecanoyl-sn-glycerol 3-phosphate = CoA + H+ + 1-Hexadecanoyl-2-(9Z-octadecenoyl)-sn-glycero-3-phosphate
